Pathway: L-lysine biosynthesis via DAP pathway
Organism: Orientia tsutsugamushi (strain Boryong) (Rickettsia tsutsugamushi)

Class: Amino-acid biosynthesis

Sub-pathway: LL-2,6-diaminopimelate from (S)-tetrahydrodipicolinate (succinylase route)
Step 3 of 3: Succinyl-diaminopimelate desuccinylase, gene dapE (OTBS_0555), UniProt A5CCZ1, EC 3.5.1.18
  N-succinyl-(2S,6S)-2,6-diaminopimelate + H2O = (2S,6S)-2,6-diaminopimelate + succinate [RHEA:22608]
  Cofactors: Zn(2+), Co(2+)
  Function: Catalyzes the hydrolysis of N-succinyl-L,L-diaminopimelic acid (SDAP), forming succinate and LL-2,6-diaminopimelate (DAP), an intermediate involved in the bacterial biosynthesis of lysine and meso-diaminopimelic acid, an essential component of bacterial cell walls.
  Evidence for the pathway: by sequence model
